MNXR116995: brassinolide synthase

Reaction: typhasterol (MNXM479117) + a reduced flavin (MNXM728238) + O2 (MNXM735438) = 7-oxatyphasterol (MNXM726214) + an oxidized flavin (MNXM729100) + H2O (WATER)
Not balanced or not checked.
Compounds:
- typhasterol (MNXM479117; chebi:27173), C28H48O4, charge 0, SMILES CC(C)[C@H](C)[C@@H](O)[C@H](O)[C@@H](C)[C@H]1CC[C@H]2[C@@H]3CC(=O)[C@H]4C[C@H](O)CC[C@]4(C)[C@H]3CC[C@]12C
- a reduced flavin (MNXM728238; chebi:62787), C12H11N4O2*, charge 0, SMILES [*]N1C2=CC(C)=C(C)C=C2NC2=C1NC(=O)NC2=O
- O2 (MNXM735438; chebi:15379), O2, charge 0, SMILES O=O
- 7-oxatyphasterol (MNXM726214; metacycM:CPD-12497), C28H48O5, charge 0, SMILES CC(C)[C@H](C)[C@@H](O)[C@H](O)[C@@H](C)C1CCC2C3COC(=O)[C@H]4C[C@H](O)CC[C@]4(C)C3CC[C@@]21C
- an oxidized flavin (MNXM729100; chebi:60531), C12H8N4O2*, charge -1, SMILES [*]N1C2=CC(C)=C(C)C=C2N=C2C(=O)[N-]C(=O)N=C21
- H2O (WATER; mnx:WATER), H2O, charge 0, SMILES [H]O[H]
EC numbers: 1.14.14.180 (brassinolide synthase)

The same reaction in each source database:
- MetaCyc RXN-11538: typhasterol + a reduced [NADPH-hemoprotein reductase] + dioxygen => 7-oxatyphasterol + an oxidized [NADPH-hemoprotein reductase] + H2O
